Candidate Homo sapiens genes, from OCR of the figure and alias matching: SOD1, SOD2, SOD3, GPX1, GPX2, GPX3, GPX4, GPX5, GPX6, GPX7, GPX8, SLCO6A1, GSTK1, GSTA1, GSTA2, GSTA3, GSTA4, GSTA5, GSTM1, GSTM2, GSTM3, GSTM4, GSTM5, GSTO1, GSTO2, GSTP1, GSTT1, GSTT2, GSTZ1, GSTT2B, GABPA, NFE2L2, GCLM, SLC1A1

Caption: .
Paper: Anacardium Occidentale L. Leaf Extracts Protect Against Glutamate/H2O2-Induced Oxidative Toxicity and Induce Neurite Outgrowth: The Involvement of SIRT1/Nrf2 Signaling Pathway and Teneurin 4 Transmembrane Protein. Chatrawee Duangjan, et al. Front Pharmacol. 2021;12:627738. PMC8114061, F9
Pathway figure: Anacardium Occidentale L. Leaf Extracts Protect Against Glutamate/H2O2-Induced Oxidative Toxicity and Induce Neurite Outgrowth: The Involvement of SIRT1/Nrf2 Signaling Pathway and Teneurin 4 Transmembrane Protein
